Organism: Xanthomonadales
Source: RegPrecise 3
Regulator type: Transcription factor
Regulation mode: activator (repressor)
Genomes: Xanthomonas campestris pv. campestris str. ATCC 33913 (2 genes); Stenotrophomonas maltophilia K279a (10 genes); Xanthomonas axonopodis pv. citri str. 306 (3 genes)
Most common sites: ACCTCAACTGCAGTTGAGGT, ACCTCAACCATGCTTTAGGT, GCCTCAACCAAGGTTGAGGT, ACCTCAACCGGGGTTGAGGT, ACCTCGACCATGGTTGAGGT, ACCTCAACCAATGTTGAGGT

Regulated gene orthologs, most conserved first:
- soxR (Redox-sensitive transcriptional activator, MerR family): 3 of 3 genomes (XCC2831, Smlt1084, XAC3000)
- PF07690 (Permease of the major facilitator superfamily): 2 of 3 genomes (Smlt1083, XAC3001)
- PF01042 (Endoribonuclease L-PSP): 1 of 3 genomes (Smlt2940)
- mexE (RND transporter, membrane fusion protein): 1 of 3 genomes (Smlt1830)
- mexF (RND transporter, membrane fusion protein): 1 of 3 genomes (Smlt1831)
- PF00106 (oxidoreductase, short-chain dehydrogenase/reductase family): 1 of 3 genomes (Smlt1832)
- oprN (RND transporter, outer membrane protein): 1 of 3 genomes (Smlt1833)
- sodA (Manganese superoxide dismutase (EC 1.15.1.1)): 1 of 3 genomes (Smlt2828)
- PF01613 (Putative flavin reductase): 1 of 3 genomes (Smlt2829)

Regulog: SoxR - Xanthomonadales
Biological process: Superoxide stress response
Effector: Paraquat
Regulator family: MerR
